Ortholog: REP-associated tyrosine transposase
KEGG ortholog K07491
Symbol: rayT

[Functional classification]
  KEGG Orthology (KO) > Not Included in Pathway or Brite > Unclassified: genetic information processing > Replication and repair

[Genes in model organisms]
  Escherichia coli K-12 MG1655: rayT
  Pseudomonas aeruginosa PAO1: PA0041a, PA1154

[Cross-references]
  COG: COG1943

[References]
  Nunvar J et al. Identification and characterization of repetitive extragenic palindromes (REP)-associated tyrosine transposases: implications for REP evolution and dynamics in bacterial genomes. BMC Genomics 11:44 (2010) doi:10.1186/1471-2164-11-44
  Messing SA et al. The processing of repetitive extragenic palindromes: the structure of a repetitive extragenic palindrome bound to its associated nuclease. Nucleic Acids Res 40:9964-79 (2012) doi:10.1093/nar/gks741
